alpha-N-acetyl-neuraminate alpha-2,8-sialyltransferase (sialyltransferase 8D)
KEGG ortholog K06614
Symbol: ST8SIA4
EC: 2.4.3.-

## Functional classification
- KEGG Orthology (KO) > Brite Hierarchies > Protein families: metabolism > Glycosyltransferases
- Glycosyltransferases > Terminal extension > Sialyltransferase

## Genes in model organisms
- Homo sapiens (human): ST8SIA4
- Mus musculus (house mouse): St8sia4
- Rattus norvegicus (rat): St8sia4
- Danio rerio (zebrafish): st8sia4

## Cross-references
- GO: 0003828
- CAZy: GT29

## References
- Nakayama J et al. Expression cloning of a human polysialyltransferase that forms the polysialylated neural cell adhesion molecule present in embryonic brain. Proc Natl Acad Sci U S A 92:7031-5 (1995) PMID:7624364
- Mori A et al. Different properties of polysialic acids synthesized by the polysialyltransferases ST8SIA2 and ST8SIA4. Glycobiology 27:834-846 (2017) doi:10.1093/glycob/cwx057
